Arms Race between the Host and Pathogen Associated with Fusarium Head Blight of Wheat
Arms Race between the Host and Pathogen Associated with Fusarium Head Blight of Wheat. Chunhong Hu, et al. Cells. 2022 Aug;11(15):2275. PMC9332245, F4

ROS homeostasis regulated by CERK-mediated immune signaling plays a crucial role during fungus–plant interactions. In this figure, the chitin-induced particles CERK, LysM, CEBiP, BIK1, and ROPs/RACs and GEF-mediated ROS homeostasis by regulation of NOX activity, perhaps perform vital roles in plant response to FHB. In Arabidopsis, a chitin elicitor receptor kinase CERK1, and a LysM-containing receptor-like kinase LYK5 were found to be able to bind chitin and form a chitin-dependent immune complex, CERK1-LYK5 [,], in which AtCERK1 is involved in activating BIK1 by phosphorylation directly. The activated BIK1 (GTP-BIK1) directly phosphorylates AtRbohD and enhances ROS production for defense responses [,]. In rice, a plasma membrane-localized receptor-like kinase OsCERK1 is associated with receptor-like kinase OsCEBiP under chitin treatment []. In addition, OsCEBiP can form a homodimer upon chitin binding that is followed by heterodimerization with OsCERK1, creating a signaling-active sandwich-type receptor system [,]. Then, OsGEF1, a regulator functioning as a molecular switch, is phosphorylated by OsCERK1 []. The activated OsGEF1, coupling with OsRACK1 [] in turn, phosphorylates a ROP/RAC GTPase, OsRAC1, and changes it from the inactive form RAC-GDP to the active form RAC-GTP [,]. Finally, the actived OsRAC1 then activates OsRbohB (OsNOX1) for ROS production by directly interacting with the N-terminus of NADPH oxidase [,]. Additionally, a wall-associated kinases WAK2A-800 performed a positive role in response to Fg through a chitin-induced pathway. More importantly, silencing TaWAK2A-800 reduced the expression levels of the chitin-triggering marker genes TaCERK1, TaRLCK1B, and TaMAPK3 under treatment with Fg []. MAPK-mediated phosphorylation of WRKYs was a exciter, which promoted the downstream signalings: the activated WRKYs then bind to and regulate the expression of NOX/RBOH genes [].For example, TaWRKY19 repressed plant immunity against pathogens by negatively regulating the transcriptional level of TaNOX10 and compromising ROS generation in wheat []. In addition, Ca2+signaling was central to both pattern- and effector-triggered immunity activation of the immune system in plants []. Moreover, CDPKs, in a Ca2+-dependent manner, can directly interact with and activate NOXs/RBOHs for ROS production, which plays a crucial role in plant defense responses to pathogens. Therefore, under pathogen stimulation, plant cells often elevate the levels of ROS to implement plant immunity by eliminating compromised host cells, in turn limiting the further infection by the pathogen. At the same time, H2O2, the precursor of ROS, plays a crucial role during cell wall rigidification (lignification and crosslinking of cell wall monomers) []. On the other hand, plant cells also enhance the expression levels of peroxidase (APX), superoxide dismutase (SOD), and catalase (CAT) to scavenge ROS and maintain the redox balance in plant cells. CERK1: a plasma membrane-localized chitin elicitor receptor kinase 1; LYP4/6: receptor-like OsLYP4 and OsLYP6; CEBiP: receptor-like kinases; LKY5: LysM-containing receptor-like kinase 5; GEF: guanine nucleotide exchange factors; RAC1-GTP: a subfamily of Rho-type GTPases; RACK: receptor for activated C-kinase; CDPK: calcium-dependent protein kinase; BIK1: botrytis-induced kinase 1; PBL1: PBS-like kinase, which is a close homolog of receptor-like cytoplasmic kinases; TF: transcription factor.

Automatic matches of the figure's words to Homo sapiens gene names (unchecked): VAMP3, CEBPA, CEBPB, CEBPD, CEBPG, CEBPE, ARHGEF1, STRADA, SOD1, SOD2, SOD3, APEX1, CAT, CRAT, GLYAT
